MNXR116986: alliin lyase

Reaction: petiveriin (MNXM20399) = 2-aminoprop-2-enoate (MNXM734499) + phenylmethanesulfenate (MNXM7644)
Mass and charge balanced.
EC numbers: 4.4.1.4 (alliin lyase)

The same reaction in each source database:
- MetaCyc RXN-11524: petiveriin => phenylmethanesulfenate + 2-aminoprop-2-enoate
- ModelSEED rxn44843: S-benzyl-L-cysteine sulfoxide = Dehydroalanine + PMSA
